SynGO synapse annotation of Marcksl1
GO-CAM causal activity model. Organism: Rattus norvegicus.
Rationale: In subcellular fractionation experiments of rat brain, MacMARCKS was enriched in soluble fractions (S3 and LS2), but also present in most membrane fractions, and in comparison to MARCKS also in the SV fraction (CPG-3) (Fig.5). In isolated synaptosomes, phosphorylation of MacMARCKS by PKC in response to stimulation by phorbol esters or depolarization-induced Ca2+-influx, induces a translocation of MacMARCKS from the membrane to the cytosol (Fig.4). In NGF-differentiated PC12 cells, MacMARCKS colocalizes with the presynaptic marker Synaptophysin (Fig. 3). MacMARCKS is myristoylated and interacts with the plasma membrane. Therefore the term "anchored component of the presynaptic PM" was chosen. Antibody: Affinity purified polyclonal antiserum against murine MacMARCKs. No KO-control.. Experimental description: Figure legend Fig. 4: PKC agonists or depolarization induce the phosphorylation of MacMARCKS in rat brain synaptosomes... Figure legend Fig. 5: Proteins from rat brain subcellular fractions were fractionated...
Gene products: Marcksl1

Annotated activities:
1. activity of Marcksl1 [PMID 8557647]
   occurs in: presynaptic membrane (part of brain) [PMID 8557647]